Ortholog: wingless-type MMTV integration site family, member 6
KEGG ortholog K00445
Symbol: WNT6

Pathways
* mTOR signaling pathway (map04150)
* Wnt signaling pathway (map04310)
* Hippo signaling pathway (map04390)
* Cadherin signaling (map04519)
* Signaling pathways regulating pluripotency of stem cells (map04550)
* Melanogenesis (map04916)
* Cushing syndrome (map04934)
* Alzheimer disease (map05010)
* Pathways of neurodegeneration - multiple diseases (map05022)
* Human papillomavirus infection (map05165)
* Pathways in cancer (map05200)
* Proteoglycans in cancer (map05205)
* Basal cell carcinoma (map05217)
* Breast cancer (map05224)
* Hepatocellular carcinoma (map05225)
* Gastric cancer (map05226)

Functional classification
* KEGG Orthology (KO) > Brite Hierarchies > Protein families: signaling and cellular processes > Glycosaminoglycan binding proteins
* Glycosaminoglycan binding proteins > Heparan sulfate / Heparin > Morphogens

Genes in model organisms
* Homo sapiens (human): WNT6
* Mus musculus (house mouse): Wnt6
* Drosophila melanogaster (fruit fly): Wnt6
* Rattus norvegicus (rat): Wnt6
* Danio rerio (zebrafish): wnt6a, wnt6b

Cross-references
* GO: 0005109

References
* Kirikoshi H et al. WNT10A and WNT6, clustered in human chromosome 2q35 region with head-to-tail manner, are strongly coexpressed in SW480 cells. Biochem Biophys Res Commun 283:798-805 (2001) doi:10.1006/bbrc.2001.4855
* Yuan G et al. WNT6 is a novel target gene of caveolin-1 promoting chemoresistance to epirubicin in human gastric cancer cells. Oncogene 32:375-87 (2013) doi:10.1038/onc.2012.40
